# CYP51A1, cytochrome P450, family 51, subfamily A, polypeptide 1 (Homo sapiens)

Lipid-related gene in the LIPID MAPS Proteome Database (LMP002435). Gene ID 1595. UniProt Q16850.

Synonyms: CP51; CYP51; CYPL1; LDM; P450-14DM; P450L1
Map Location: 7q21.2
EC Number: 1.14.13.70
Summary: This gene encodes a member of the cytochrome P450 superfamily of enzymes. The cytochrome P450 proteins are monooxygenases which catalyze many reactions involved in drug metabolism and synthesis of cholesterol, steroids and other lipids. This endoplasmic reticulum protein participates in the synthesis of cholesterol by catalyzing the removal of the 14alpha-methyl group from lanosterol. Homologous genes are found in all three eukaryotic phyla, fungi, plants, and animals, suggesting that this is one of the oldest cytochrome P450 genes. Two transcript variants encoding different isoforms have been found for this gene. [provided by RefSeq, Mar 2009]
Catalytic Activity: A 14-alpha-methylsteroid + 3 O(2) + 3 NADPH = a Delta(14)-steroid + formate + 3 NADP(+) + 4 H(2)O.
Cofactor: Name=heme; Xref=ChEBI
Function: Catalyzes C14-demethylation of lanosterol; it transforms lanosterol into 4,4'-dimethyl cholesta-8,14,24-triene-3-beta-ol.
Pathway: Steroid biosynthesis; zymosterol biosynthesis; zymosterol from lanosterol: step 1/6.
Similarity: Belongs to the cytochrome P450 family.
Subcellular Location: Endoplasmic reticulum membrane {ECO
Tissue Specificity: Ubiquitously expressed with highest levels in testis, ovary, adrenal, prostate, liver, kidney and lung.
Reactome pathways: Activation of gene expression by SREBF (SREBP)
GO function: heme binding (IDA); iron ion binding (IEA); sterol 14-demethylase activity (IDA)
GO process: cholesterol biosynthetic process (TAS); cholesterol biosynthetic process via 24,25-dihydrolanosterol (IEA); demethylation (IDA); small molecule metabolic process (TAS); steroid biosynthetic process (IDA); sterol metabolic process (TAS); xenobiotic metabolic process (TAS)
GO component: endoplasmic reticulum (IDA); endoplasmic reticulum membrane (TAS); integral component of membrane (IEA); membrane (IDA)
Domains: Cytochrome P450; Cytochrome P450, E-class, group IV; Cytochrome P450, conserved site